MNXR197712: Inositol 3-alpha-galactosyltransferase

Reaction: UDP + alpha-D-galactosyl-(1->3)-1D-myo-inositol + H(+) = UDP-alpha-D-galactose + myo-inositol
Mass and charge balanced.
EC numbers: 2.4.1.123 (inositol 3-alpha-galactosyltransferase)

The same reaction in each source database:
- BiGG IAGT (Inositol 3-alpha-galactosyltransferase): H+ + UDP C9H11N2O12P2 + 1 alpha D Galactosyl myo inositol C12H22O11 = Myo-Inositol + UDPgalactose
- KEGG R01192 (UDP-alpha-D-galactose:myo-inositol 3-alpha-D-galactosyltransferase; UDP-galactose:myo-inositol 1-alpha-D-galactosyltransferase): UDP-alpha-D-galactose + myo-Inositol <=> UDP + alpha-D-Galactosyl-(1->3)-1D-myo-inositol
- Rhea 12464: myo-inositol + UDP-alpha-D-galactose = alpha-D-galactosyl-(1->3)-1D-myo-inositol + UDP + H(+)
- ModelSEED rxn00888 (UDP-galactose:myo-inositol 3-alpha-D-galactosyltransferase; GolS; Inositol 1-alpha-galactosyltransferase; R01192; UDP-D-galactose:inositol galactosyltransferase; UDP-alpha-D-galactose:myo-inositol 3-alpha-D-galactosyltransferase; UDP-galactose:myo-inositol 1-alpha-D-galactosyltransferase; UDPgalactose:myo-inositol 1-alpha-D-galactosyltransferase; galactinol synthase; inositol 1-alpha-galactosyltransferase; inositol 3-alpha-galactosyltransferase; uridine diphosphogalactose-inositol galactosyltransferase): UDP-galactose + L-Inositol = UDP + Galactinol
- ModelSEED rxn33194 (Inositol 1-alpha-galactosyltransferase; GolS; UDP-D-galactose:inositol galactosyltransferase; UDP-alpha-D-galactose:myo-inositol 3-alpha-D-galactosyltransferase; UDP-galactose:myo-inositol 1-alpha-D-galactosyltransferase; UDP-galactose:myo-inositol 3-alpha-D-galactosyltransferase; UDPgalactose:myo-inositol 1-alpha-D-galactosyltransferase; galactinol synthase; inositol 1-alpha-galactosyltransferase; inositol 3-alpha-galactosyltransferase; rxn47_r; uridine diphosphogalactose-inositol galactosyltransferase): UDP-galactose + L-Inositol = UDP + Galactinol
- ModelSEED rxn33195 (Inositol 1-alpha-galactosyltransferase; GolS; UDP-D-galactose:inositol galactosyltransferase; UDP-alpha-D-galactose:myo-inositol 3-alpha-D-galactosyltransferase; UDP-galactose:myo-inositol 1-alpha-D-galactosyltransferase; UDP-galactose:myo-inositol 3-alpha-D-galactosyltransferase; UDPgalactose:myo-inositol 1-alpha-D-galactosyltransferase; galactinol synthase; inositol 1-alpha-galactosyltransferase; inositol 3-alpha-galactosyltransferase; rxn47_p; uridine diphosphogalactose-inositol galactosyltransferase): UDP-galactose + L-Inositol = UDP + Galactinol
- ModelSEED rxn33199 (Inositol 1-alpha-galactosyltransferase; GolS; UDP-D-galactose:inositol galactosyltransferase; UDP-alpha-D-galactose:myo-inositol 3-alpha-D-galactosyltransferase; UDP-galactose:myo-inositol 1-alpha-D-galactosyltransferase; UDP-galactose:myo-inositol 3-alpha-D-galactosyltransferase; UDPgalactose:myo-inositol 1-alpha-D-galactosyltransferase; galactinol synthase; inositol 1-alpha-galactosyltransferase; inositol 3-alpha-galactosyltransferase; rxn47_m; uridine diphosphogalactose-inositol galactosyltransferase): UDP-galactose + L-Inositol = UDP + Galactinol
- ModelSEED rxn46403: L-Inositol + UDP-D-galactopyranose = UDP + Galactinol
